Reaction: D-maltose + D-glucose + a maltodextrin = Starch + H2O
Not balanced or not checked.
Compounds:
- D-maltose (MNXM1106000; chebi:17306), C12H22O11, charge 0, SMILES OC[C@H]1O[C@H](O[C@H]2[C@H](O)[C@@H](O)C(O)O[C@@H]2CO)[C@H](O)[C@@H](O)[C@@H]1O
- D-glucose (MNXM1364061; chebi:4167), C6H12O6, charge 0, SMILES OC[C@H]1OC(O)[C@H](O)[C@@H](O)[C@@H]1O
- a maltodextrin (MNXM727738; metacycM:Maltodextrins), C18H31O16*, charge 0, SMILES [*]O[C@H]1[C@H](O)[C@@H](O)[C@@H](O[C@H]2[C@H](O)[C@@H](O)[C@@H](O[C@H]3[C@H](O)[C@@H](O)C(O)O[C@@H]3CO)O[C@@H]2CO)O[C@@H]1CO
- Starch (MNXM725912; seedM:cpd28193)
- H2O (WATER; mnx:WATER), H2O, charge 0, SMILES [H]O[H]

The same reaction in each source database:
- ModelSEED: H2O + Starch = D-Glucose + Maltose + Maltodextrins

Names: alpha-amylase

Source identifiers: ModelSEED rxn45644
MetaNetX MNXR186414
